AMP salvage (Mouse)
Organism: Mus musculus
Type: Gene Ontology causal activity model
Gene products: Adk, Adsl, Adss1, Adss2, Aprt, Hprt1

Steps, upstream to downstream:
1. hypoxanthine phosphoribosyltransferase activity, enabled by Hprt1 [mutant phenotype: PMID 10037486, PMID 8878108]
   input: hypoxanthine [PMID 10037486, PMID 8878108]
   part of: AMP salvage (primary output adenosine 5'-monophosphate) [PMID 10037486]
   provides input for step 3 (Adss2 adenylosuccinate synthase activity) [direct assay, mutant phenotype: PMID 10037486, PMID 1939273, PMID 8878108]; step 2 (Adss1 adenylosuccinate synthase activity) [direct assay, mutant phenotype: PMID 10037486, PMID 8308018, PMID 8878108]
2. adenylosuccinate synthase activity, enabled by Adss1 [direct assay: PMID 8308018]
   part of: AMP salvage (primary output adenosine 5'-monophosphate) [PMID 29079593]
   provides input for step 4 (Adsl N6-(1,2-dicarboxyethyl)AMP AMP-lyase (fumarate-forming) activity) [direct assay, sequence orthology: PMID 19405474, PMID 8308018]
3. adenylosuccinate synthase activity, enabled by Adss2 [direct assay: PMID 1939273]
   part of: AMP salvage (primary output adenosine 5'-monophosphate) [PMID 29079593]
   provides input for step 4 (Adsl N6-(1,2-dicarboxyethyl)AMP AMP-lyase (fumarate-forming) activity) [direct assay, sequence orthology: PMID 1939273, PMID 19405474]
4. N6-(1,2-dicarboxyethyl)AMP AMP-lyase (fumarate-forming) activity, enabled by Adsl [direct assay: PMID 5891253]
   output: adenosine 5'-monophosphate [PMID 19405474]
   part of: AMP salvage (primary output adenosine 5'-monophosphate) [PMID 29079593]
5. adenine phosphoribosyltransferase activity, enabled by Aprt [mutant phenotype: PMID 8864750, PMID 9776749]
   adenine => adenosine 5'-monophosphate [PMID 8864750, PMID 9776749]
   part of: AMP salvage (primary output adenosine 5'-monophosphate) [PMID 8864750, PMID 9776749]
6. adenosine kinase activity, enabled by Adk [direct assay: PMID 15317590, PMID 819300]
   adenosine => adenosine 5'-monophosphate [PMID 15317590]
   part of: AMP salvage (primary output adenosine 5'-monophosphate) [PMID 6978152, PMID 819300]